# FruR regulon

Organism: Lactobacillus sakei subsp. sakei 23K
Source: RegPrecise 3
Regulator type: Transcription factor
Regulation mode: repressor
Size: 3 genes in 1 operons
Method: comparative genomics reconstruction; positions are relative to the first gene's start codon

Regulated operons:
- fruR-fruB-fruA. Sites: TGATTGTTTTTGAACGTTTT at -83 (score 6.1); TGAACGTTTTTGAAATATTT at -73 (score 5.4). Genes: fruR (LSA1048): Fructose utilization transcriptional regulator FruR, DeoR family; fruB (LSA1049): 1-phosphofructokinase (EC 2.7.1.56); fruA (LSA1050): Fructose-specific PTS, EIIABC component (EC 2.7.1.69).

Biological process: Fructose utilization
Effector: Fructose-6-phosphate
Regulator family: DeoR
Regulator locus tag: LSA1048
Regulog: FruR - Lactobacillaceae
